# Nucleosome complex, H2A type 1 variant
Organism: Homo sapiens
Complex Portal accession: CPX-25754
Also called: Nucleosome core particle
Assembly: Heterooctamer

Nucleosome core particle (NCP), fundamental structural unit of chromatin. Nucleosomes wrap and compact DNA into chromatin, limiting DNA accessibility to the cellular machineries which require DNA as a template. Histones thereby play a central role in transcription regulation, DNA repair, DNA replication and chromosomal stability.

Properties: Octameric core of histone proteins around which nearly two turns of 147 bp DNA are wrapped to form the NCP. The octamer is composed of two copies of each of four histone types, H2A, H2B, H3 and H4, which contain a simple three-helix motif enabling them to form histone-fold dimers H2A-H2B and H3-H4. These dimers in turn combine in a dyad symmetric helical arrangement as the (H2A-H2B:H3-H4)2 octamer. The H3-H4 heterodimers pair to form a tetramer through interactions of a four-helix bundle (alpha2 and alpha3 of H3 from each dimer). The association of this (H3-H4)2 tetramer with DNA is the first step in nucleosome assembly. Each H2A-H2B heterodimer binds to the (H3-H4)2 tetramer via another, homologous, four-helix bundle (alpha2 and alpha3 from both H2B and H4), joining the H2B and H4 histone folds.

Gene Ontology: DNA binding (GO:0003677); chromatin organization (GO:0006325); nucleosome (GO:0000786)

Components:
double-stranded DNA (CHEBI:4705), 1 copy
H2BC11 (Histone H2B type 1-J, UniProt P06899), 2 copies
H2AC11 (Histone H2A type 1, UniProt P0C0S8), 2 copies
H4C1 (Histone H4, UniProt P62805), 2 copies
H3C1 (Histone H3.1, UniProt P68431), 2 copies

PDB structures: 8GUK
Evidence: physical interaction evidence used in manual assertion (ECO:0000353); emdb:EMD-34275
References: PMID 15951514, PMID 21812398, PMID 38519511, PMID 28104852